lectin induced complement pathway
Signed pathway graph from BioCarta. Organism: Homo sapiens.
Genes (9): C2, C3, C5, C6, C7, C9, MASP1, MASP2, MBL2

C2 activates or gives rise to (+) C2b 0-0; C2a 0-0
C2b 0-0 activates or gives rise to (+) C3a 0-0
C3 activates or gives rise to (+) C3b 0-0; C3a 0-0
C3a 0-0 activates or gives rise to (+) C5a 0-0
C4b 0-0 is released or formed from C4
C5 activates or gives rise to (+) C5b 0-0; C5a 0-0
MBL/MASP-1/MASP-2 is a complex of Ca2+, MBL2, MASP2, MASP1
MBL/MASP-1/MASP-2 activates or gives rise to (+) MBL/MASP-1/MASP-2/carbohydrate
Mg2+ activates or gives rise to (+) C2a 0-0
carbohydrate activates or gives rise to (+) MBL/MASP-1/MASP-2/carbohydrate
C4a 0-0 is released or formed from MBL/MASP-1/MASP-2/carbohydrate, C4
C4a 0-0 activates or gives rise to (+) C2a 0-0
C4b/C2a is a complex of C4b 0-0, C2a 0-0
C4b/C2a/C3b/C5b/C6 is a complex of C6, C4b/C2a/C3b/C5b
C5b/C6/C7 is a complex of C7, C4b/C2a/C3b/C5b/C6
C5b/C6/C7/C8 is a complex of C8, C5b/C6/C7
C5b/C6/C7/C8a/C8b/C8g/C9/C9/C9 is a complex of C9, C5b/C6/C7/C8
C5b/C6/C7/C8a/C8b/C8g/C9/C9/C9 promotes (+) cytolysis (process)
C4b/C2a/C3b is a complex of C3b 0-0, C4b/C2a, C7, C4b/C2a/C3b/C5b/C6
C4b/C2a/C3b/C5b is a complex of C5b 0-0, C4b/C2a/C3b